MNXR119003: reaction in the MetaNetX namespace

Reaction: alpha-L-arabinofuranose = a (1,5)-alpha-L-arabinan
Not balanced or not checked.
Compounds:
- alpha-L-arabinofuranose (MNXM735718; chebi:28772), C5H10O5, charge 0, SMILES OC[C@@H]1O[C@@H](O)[C@H](O)[C@H]1O
- a (1,5)-alpha-L-arabinan (MNXM741621; metacycM:1-5-L-Arabinooligosaccharides), C30H48O25*2, charge 0, SMILES [*]OC[C@@H]1O[C@@H](OC[C@@H]2O[C@@H](OC[C@@H]3O[C@@H](OC[C@@H]4O[C@@H](OC[C@@H]5O[C@@H](OC[C@@H]6O[C@@H](O[*])[C@H](O)[C@H]6O)[C@H](O)[C@H]5O)[C@H](O)[C@H]4O)[C@H](O)[C@H]3O)[C@H](O)[C@H]2O)[C@H](O)[C@H]1O

The same reaction in each source database:
- MetaCyc RXN-14892: a (1,5)-alpha-L-arabinan => alpha-L-arabinofuranose
